# FUNDC1
Organism: Homo sapiens
Identifier: Q8IVP5
Protein name: FUN14 domain-containing protein 1

Regulation collected from pathway and interaction resources:
1. SRC (Proto-oncogene tyrosine-protein kinase Src) inhibits FUNDC1 [KEGG, REACH, Reactome, Sparser, dbPTM; PMID 24746696, 24903109, 26258123, 26501336, 27757847, 27995894, 29151277, 29278362, 29370689, 29951054, 30250843, 32244304, 32442087, 32478067, 32630319, 32766245, 32903665, 33391472, 34276422, 35053316, 22267086]
2. ULK1 (Serine/threonine-protein kinase ULK1) activates FUNDC1 [KEGG, PhosphoSite, REACH, Reactome, SIGNOR, Sparser, iPTMnet; PMID 24671035, 25810907, 25818167, 25858070, 27021519, 27757847, 29233870, 29370689, 29951054, 30951392, 31050206, 32478067, 32587855, 32630319, 32766245, 34276422]
3. CSNK2A1 (Casein kinase II subunit alpha) inhibits FUNDC1 [KEGG, PhosphoSite, SIGNOR, Sparser; PMID 24746696, 25126723, 27653272, 27757847, 30591555, 29540794]
4. PGAM5 (Serine/threonine-protein phosphatase PGAM5, mitochondrial) activates (majority of sources) or inhibits FUNDC1 [KEGG, REACH, Reactome, SIGNOR; PMID 24746696, 32587855]
5. NCOA1 (Nuclear receptor coactivator 1) inhibits FUNDC1 [KEGG, REACH; PMID 25810907]
6. Phosphorylation at Ser13 by CSNK2A1 [PhosphoSite, SIGNOR, Sparser; PMID 29540794, 24746696]
7. Phosphorylation at Ser17 by ULK1 [PhosphoSite, REACH, Reactome, SIGNOR, Sparser; PMID 25810907, 25818167, 25858070, 27021519, 27757847, 29233870, 29370689, 29951054, 30951392, 31050206, 32478067, 32587855, 32630319, 32766245, 34276422, 24671035]
8. Phosphorylation at Tyr18 by SRC [REACH, Reactome, Sparser, dbPTM; PMID 24746696, 24903109, 26258123, 26501336, 27757847, 27995894, 29151277, 29278362, 29370689, 29951054, 30250843, 32244304, 32442087, 32478067, 32630319, 32766245, 32903665, 33391472, 35053316, 22267086]
9. Binding partners, no direction known: MAP1LC3A [HINT, IntAct; PMID 20562859, 25416956]; MAP1LC3B [HINT, IntAct; PMID 20562859, 24671035, 27653272, 27757847, 25416956]

Intercellular roles and location: intracellular, transmembrane